ZNF574: pathway-derived functional interactions
Reactome functional interaction network. Organism: Homo sapiens.

ZNF574 is acted on by [expression control] FOS, SP1.